Data on one enzyme class from the literature (BRENDA) (part 6 of 6)
Reaction: adenosine 3',5'-cyclic phosphate + H2O = AMP

Matange, N. Revisiting bacterial cyclic nucleotide phosphodiesterases cyclic AMP hydrolysis and beyond (2015), FEMS Microbiol. Lett., 362, fnv183 .
Organisms: Escherichia coli, Serratia marcescens
Natural substrates and products: 3',5'-cAMP + H2O -> 5'-AMP [Serratia marcescens, Escherichia coli]
Metals and ions: Fe2+ (required) [Serratia marcescens, Escherichia coli]; Mn2+ (required) [Serratia marcescens]
KM: 0.5 mM for 3',5'-cAMP (pH and temperature not specified in the publication) [Escherichia coli]
Function: physiological function (the enzyme exhibits protection against oxidative damage and participates in the regulation of the carbon metanolism) [Escherichia coli]; physiological function (the enzyme participates in biofilm formation) [Serratia marcescens]

Ju-Rong, Y.; Ke-Hong, C.; Kun, H.; Bi-Qiong, F.; Li-Rong, L.; Jian-Guo, Z.; Kai-Long, L.; Ya-Ni, H. Transcription factor Trps1 promotes tubular cell proliferation after ischemia-reperfusion injury through cAMP-specific 3',5'-cyclic phosphodiesterase 4D and AKT (2017), J. Am. Soc. Nephrol., 28, 532-544 .
Organisms: Rattus norvegicus
Natural substrates and products: 3',5'-cAMP + H2O -> 5'-AMP
Expression: up-regulated (transcription factor Trps1 directly activates isoform Pde4d transcription)
Source tissue: kidney

Huang, Y.M.; Huber, G.; McCammon, J.A. Electrostatic steering enhances the rate of cAMP binding to phosphodiesterase Brownian dynamics modeling (2015), Protein Sci., 24, 1884-1889 .
Organisms: Homo sapiens
Natural substrates and products: 3',5'-cAMP + H2O -> 5'-AMP
Metals and ions: Zn2+ (required)

Enzyme: EC 3.1.4.53: 3',5'-cyclic-AMP phosphodiesterase.
Matange 2015, Protein: cpdA (P0AEW4) [Escherichia coli]
Matange 2015, Names used: cAMP-PDE [Serratia marcescens, Escherichia coli]; CpdA [Escherichia coli]; CPDS [Serratia marcescens]; cyclic nucleotide phosphodiesterase [Serratia marcescens, Escherichia coli]
Ju-Rong 2017, Protein: Pde4d (P14270)
Ju-Rong 2017, Names used: cAMP-specific 3',5'-cyclic phosphodiesterase 4D; PDE4D
Huang 2015, Protein: PDE4D (Q08499)
Huang 2015, Names used: PDE4 (isoform)